Polypeptide chain elongation in Synechococcus sp. (strain WH7803)

Class: Protein biosynthesis

Member: Elongation factor P, gene efp (SynWH7803_0032), UniProt A5GHP3
  Location: Cytoplasm
  Function: Involved in peptide bond synthesis. Stimulates efficient translation and peptide-bond synthesis on native or reconstituted 70S ribosomes in vitro. Probably functions indirectly by altering the affinity of the ribosome for aminoacyl-tRNA, thus increasing their reactivity as acceptors for peptidyl transferase.
  Evidence for the pathway: by sequence model
